MAX-binding protein
KEGG ortholog K09115
Symbol: MNT, ROX

## Functional classification
KEGG Orthology (KO) > Brite Hierarchies > Protein families: genetic information processing > Transcription factors
Transcription factors > Eukaryotic type > Basic helix-loop-helix/leucine zipper (bHLH-ZIP) > Cell cycle controlling factors, Mad/Max

## Genes in model organisms
Homo sapiens (human): MNT
Mus musculus (house mouse): Mnt
Rattus norvegicus (rat): Mnt
Danio rerio (zebrafish): mntb, mnta

## References
Lo Nigro C et al. The human ROX gene: genomic structure and mutation analysis in human breast tumors. Genomics 49:275-82 (1998) PMID:9598315
Lafita-Navarro MC et al. The MNT transcription factor autoregulates its expression and supports proliferation in MYC-associated factor X (MAX)-deficient cells. J Biol Chem 295:2001-2017 (2020) doi:10.1074/jbc.RA119.010389
